Ligand: [Phe23]PTH-(1-34) (human)
Type: peptide

Targets:
- PTH1 receptor [PTH1R] (agonist, full agonist; pIC50 7.0; human; PMID 8702701)
- PTH2 receptor [PTH2R] (agonist, full agonist; pIC50 6.3; human; PMID 8702701)